Organism: Homo sapiens
Source: HumanCyc 17.1

Reactions in order:
1. an [eEF-2]-L-histidine + S-adenosyl-L-methionine => S-methyl-5'-thioadenosine + 2-(3-carboxy-3-aminopropyl)-L-histidine in eEF-2 + H+ (EC 2.5.1.108)
   no enzyme is linked to this step in the database
2. 2-(3-carboxy-3-aminopropyl)-L-histidine in eEF-2 + S-adenosyl-L-methionine => H+ + 2-[3-carboxy-3-(methylammonio)propyl]-L-histidine in eEF-2 + S-adenosyl-L-homocysteine (EC 2.1.1.98)
   enzyme: Diphthine synthase, encoded by DPH5
3. S-adenosyl-L-methionine + 2-[3-carboxy-3-(methylammonio)propyl]-L-histidine in eEF-2 => H+ + 2-[3-carboxy-3-(dimethylammonio)propyl]-L-histidine in eEF-2 + S-adenosyl-L-homocysteine (EC 2.1.1.98)
   enzyme: Diphthine synthase, encoded by DPH5
4. S-adenosyl-L-methionine + 2-[3-carboxy-3-(dimethylammonio)propyl]-L-histidine in eEF-2 => an [eEF-2]-diphthine + H+ + S-adenosyl-L-homocysteine (EC 2.1.1.98)
   enzyme: Diphthine synthase, encoded by DPH5
5. ammonia + an [eEF-2]-diphthine + ATP => diphosphate + diphthamide in eEF-2 + AMP (EC 6.3.1.14)
   enzyme: diphthine—ammonia ligase, encoded by DPH6; evidence: experimental, PMID 23169644

Genes (5): DPH5, DPH6, DPH1, DPH2, DPH3

This is the pathway diphthamide biosynthesis

Identifier: PWY-6482
Pathway class: Modification of Amino Acid Within Proteins
Evidence: computational, experimental
References: PMID 15485916

Summary:
Diphthamide is a unique posttranslationally modified histidine residue found only in translation elongation factor 2 (eEF-2). The role of diphthamide is still not understood. Mutant mice defective in its biosynthesis are retarded in growth and development, and almost always die before birth [PMID 16648478, 18765564]. A potential role of diphthamide may be to protect ribosomes fom ribosome-inactivating proteins (such as ricin), which are widely distributed in nature [PMID 18460012]. The conversion of L-histidine to diphthamide is a complex process. It starts by the transfer of a 3-amino-3-carboxypropyl moiety from S-adenosyl-L-methionine. Four different genes of Saccharomyces cerevisiae have been shown to be required for this step. Three of these genes, G-11954, G-11955 and G-11956, are believed to form a 2-(3-amino-3-carboxypropyl)histidine synthase complex [PMID 8406038, 15485916]. The fourth gene, G-11957, is similar to DnaJ-type chaperones, and is assumed to be responsible for the proper folding of one or more of the other DPH proteins [PMID 15485916]. The next step, catalyzed by the G-11958-encoded diphthine synthase, is the transfer of three methyl groups, donated by three molecules of S-adenosyl-L-methionine, to form a diphtine residue [PMID 1508200]. The last step is the amidation of diphtine to diphthamide, catalyzed by an as-yet unidentified amidase. Diphthamide serves as the target for two important bacterial toxins - the diphtheria toxin (DT) and the Pseudomonas exotoxin A. Both toxins catalyze the transfer of ADP-D-ribose from NAD+ to a diphthamide-[translation elongation factor 2] on eEF-2, inactivating it and halting cellular protein synthesis, causing cell death [PMID 15485916]. By targeting this unique modified amino acid which does not exist in bacteria, these pathogens are able to shut down the eukaryotic protein synthesis machinery without jeopardizing their own system.
